atp2b2 (ZFIN:ZDB-GENE-061016-1)
GO-CAM causal activity model. Organism: Danio rerio.

Annotated activities:
- atp2b2 acts causally upstream of or within neuron differentiation [sequence similarity: GO_REF:0000024]
Other statements:
- atp2b2 (located in cytoplasm) [sequence similarity: GO_REF:0000024]